Possible Homo sapiens genes, matched automatically to the figure's text: HBM

Caption: Proposed biosynthetic pathway of prodiginines produced by bacterial endophyte S. marcescens MSRBB2 with assigned incorporation of labeled precursors (15NH4Cl, [1–13C]-L-proline, [methyl-D3]-L-methionine, [1,2–13C2]-sodium acetate). The pathway was modified based on earlier publications,. MAP: 2-methyl-3-amylpyrrole; HBM: 4-hydroxy-2,2′-bipyrrole-5-methylalcohol; HBC: 4-hydroxy-2,2′-bipyrrole-5-carboxaldehyde; MBC: 4-methoxy-2,2′-bipyrrole-5-carboxaldehyde; AdoMet: S-adenosylmethionine.
Paper: Spatial-temporal profiling of prodiginines and serratamolides produced by endophytic Serratia marcescens harbored in Maytenus serrata. Dennis Eckelmann, et al. Sci Rep. 2018;8:5283. PMC5869619, F2
Pathway figure: Proposed biosynthetic pathway of prodiginines produced by bacterial endophyte S
